Pathway figure: Emerging role of circular RNAs in drug resistance of non-small cell lung cancer
Paper: The emerging role of circular RNAs in drug resistance of non-small cell lung cancer. Tinghao Yan, et al. Front Oncol. 2022;12:1003230. PMC9592927, F3
Possible Homo sapiens genes, matched automatically to the figure's text: SACK1A, MIR1182, KLF8, CTNNB1, EGFR, STAT3
Possible Mus musculus genes, matched automatically to the figure's text: Sack1a, Klf8, Ctnnb1, Egfr, Stat3

Caption: The relationship between signaling pathways and circRNAs in NSCLC (A) Circ_ZKSCAN1 sponges miR-330-5p to increase the expression of FAM83A, resulting in the inhibition of MAPK signaling pathway, thus promoting the progress of NSCLC. (B) Circ_0067934 promotes NSCLC development by regulating miR-1182/KLF8 axis and activating Wnt/β-catenin pathway. (C) CircRNA CDR1-AS contributes to pemetrexe and cisplatin resistance via the EGFR/PI3K signaling pathway. (D) CircAKT3 regulates cisplatin resistance of NSCLC via modulating STAT3 by sponging miR-516b-5p. The meaning of "→" is "promote", and "T" is "inhibit".
